Biosynthesis of gausemycin A, gausemycin B in Streptomyces kanamyceticus

Organism: Streptomyces kanamyceticus (NCBI taxon 1967)
Biosynthetic class: NRPS, Type I; saccharide
Locus: MZ394730.1
Annotation: completeness unknown, quality questionable.

Compounds
- gausemycin A: SMILES CC(C)/C=C/C=C\C(=O)NCCC(=O)N[C@H](CCCN)C(=O)NC(CC(O)C1=CC=CC=C1)C(=O)NC(C(=O)N[C@@H](CC1=CC=C(O[C@@H]2OC[C@H](O)[C@H](O)[C@H]2O)C=C1)C(=O)NC1C(=O)N[C@H](CC(C)C)C(=O)N[C@@H](CC(=O)O)C(=O)NCC(=O)N[C@@H](CO)C(=O)NCC(=O)N[C@@H](CC(=O)C2=C(N)C=C(Cl)C=C2)C(=O)N[C@@H](C)C(=O)N2CCC[C@H]2C(=O)NC1C)C(O)CC(=O)O; database ids npatlas:NPA033084
- gausemycin B: SMILES CC(C)/C=C/C=C\C(=O)NCCC(=O)N[C@H](CCCNC(=O)CCN)C(=O)NC(CC(O)C1=CC=CC=C1)C(=O)NC(C(=O)N[C@@H](CC1=CC=C(O[C@@H]2OC[C@H](O)[C@H](O)[C@H]2O)C=C1)C(=O)NC1C(=O)N[C@H](CC(C)C)C(=O)N[C@@H](CC(=O)O)C(=O)NCC(=O)N[C@@H](CO)C(=O)NCC(=O)N[C@@H](CC(=O)C2=C(N)C=C(Cl)C=C2)C(=O)N[C@@H](C)C(=O)N2CCC[C@H]2C(=O)NC1C)C(O)CC(=O)O; database ids npatlas:NPA033085

Genes, in cluster order
- orf1 (QWT72257.1): calcineurin
- orf2 (QWT72258.1): alcohol dehydrogenase. predicted role: biosynthetic, additional; domains ADH_N
- orf3 (QWT72259.1): hypothetical protein
- orf4 (QWT72260.1): Ku protein
- orf5 (QWT72261.1): hypothetical protein
- orf6 (QWT72262.1): SDR family oxidoreductase. predicted role: biosynthetic, additional; domain order PKS_KR
- orf7 (QWT72263.1): Zn-dependent alcohol dehydrogenase. predicted role: biosynthetic, additional; domains ADH_N, ADH_zinc_N
- orf8 (QWT72264.1): CsbD family protein
- orf9 (QWT72265.1): hypothetical protein
- orf10 (QWT72266.1): SDR family oxidoreductase. predicted role: biosynthetic, additional; domain order NAD_binding_4
- orf11 (QWT72267.1): acyl-CoA dehydrogenase. predicted role: biosynthetic, additional; domains Acyl-CoA_dh_N, Acyl-CoA_dh_1
- orf12 (QWT72268.1): hypothetical protein
- orf13 (QWT72269.1): isocitrate/isopropylmalate dehydrogenase family protein
- orf14 (QWT72270.1): 3-isopropylmalate dehydratase small subunit
- orf15 (QWT72271.1): 3-isopropylmalate dehydratase large subunit
- orf16 (QWT72272.1): pyruvate carboxyltransferase. predicted role: biosynthetic; domains HMGL-like
- orf17 (QWT72273.1): glycosyltransferase. predicted role: biosynthetic, additional; domains Glycos_transf_2
- orf18 (QWT72274.1): winged helix-turn-helix transcriptional regulator
- orf19 (QWT72275.1): fatty acyl-AMP ligase. predicted role: biosynthetic; domain order CAL_domain
- orf20 (QWT72276.1): acyl-CoA dehydrogenase. predicted role: biosynthetic, additional; domains Acyl-CoA_dh_M, Acyl-CoA_dh_1
- orf21 (QWT72277.1): acyl-CoA dehydrogenase. predicted role: biosynthetic, additional; domains Acyl-CoA_dh_M, Acyl-CoA_dh_1
- orf22 (QWT72278.1): hypothetical protein. predicted role: biosynthetic, additional; domain order PKS_PP
- gauA (QWT72279.1): non-ribosomal peptide synthetase. predicted role: biosynthetic; domain order Condensation_Starter - AMP-binding - PCP - Condensation_DCL - AMP-binding - PCP - Condensation_LCL - AMP-binding - PCP - Epimerization - TIGR01720 - Condensation_DCL - AMP-binding - PCP - Epimerization - Condensation_DCL - AMP-binding - PCP - Condensation_LCL - PCP - Condensation_LCL - AMP-binding - PCP - Epimerization - TIGR01720
- orf24 (QWT72280.1): cytochrome P450. predicted role: biosynthetic, additional; domains p450
- orf25 (QWT72281.1): TauD/TfdA family dioxygenase. predicted role: biosynthetic, additional; domain order TauD
- orf26 (QWT72282.1): pyridoxal phosphate-dependent aminotransferase. predicted role: biosynthetic, additional; domain order Aminotran_1_2
- orf27 (QWT72283.1): ABC transporter ATP-binding protein. predicted role: transport
- gauE (QWT72284.1): hypothetical protein. predicted role: biosynthetic, additional; domain order Condensation_LCL
- orf29 (QWT72285.1): response regulator transcription factor. predicted role: regulatory
- orf30 (QWT72286.1): ABC transporter ATP-binding protein. predicted role: transport
- orf31 (QWT72287.1): ABC transporter permease
- orf32 (QWT72288.1): winged helix-turn-helix transcriptional regulator
- orf33 (QWT72289.1): flavin reductase family protein. predicted role: biosynthetic, additional
- orf34 (QWT72290.1): MbtH family protein. predicted role: biosynthetic, additional
- gauB (QWT72291.1): amino acid adenylation domain-containing protein. predicted role: biosynthetic, additional; domain order AMP-binding - PCP
- gauC (QWT72292.1): putative non-ribosomal peptide synthetase. predicted role: biosynthetic; domain order NRPS-COM_Nterm - Condensation_DCL - AMP-binding - PCP - Condensation_LCL - AMP-binding - PCP - Condensation_LCL - AMP-binding - PCP - Condensation_LCL - AMP-binding - PCP - Condensation_LCL - AMP-binding - PCP - Epimerization - TIGR01720
- gauD (QWT72293.1): non-ribosomal peptide synthetase. predicted role: biosynthetic; domain order NRPS-COM_Nterm - Condensation_DCL - AMP-binding - PCP - Condensation_LCL - AMP-binding - PCP - Thioesterase
- orf38 (QWT72294.1): histidine kinase. predicted role: regulatory
- orf39 (QWT72295.1): argininosuccinate lyase
- orf40 (QWT72296.1): kinase
- orf41 (QWT72297.1): hypothetical protein. predicted role: biosynthetic, additional; domain order TauD
- orf42 (QWT72298.1): alpha/beta hydrolase. predicted role: biosynthetic, additional; domains PF00561, Abhydrolase_6
- orf43 (QWT72299.1): tryptophan 2,3-dioxygenase
- orf44 (QWT72300.1): tryptophan 7-halogenase. predicted role: biosynthetic, additional; domains Trp_halogenase, DAO
- orf45 (QWT72301.1): cation/H(+) antiporter. predicted role: transport
- orf46 (QWT72302.1): decarboxylase. predicted role: biosynthetic, additional; domains Orn_Arg_deC_N, Orn_DAP_Arg_deC
- orf47 (QWT72303.1): NUDIX domain-containing protein
- orf48 (QWT72304.1): long-chain fatty acid--CoA ligase. predicted role: biosynthetic, additional; domain order AMP-binding
- orf49 (QWT72305.1): aminoglycoside phosphotransferase family protein. predicted role: biosynthetic, additional; domains APH
- orf50 (QWT72306.1): hypothetical protein
- orf51 (QWT72307.1): hypothetical protein
- orf52 (QWT72308.1): class I SAM-dependent methyltransferase. predicted role: biosynthetic, additional
- orf53 (QWT72309.1): hypothetical protein SMALA_6641
- orf54 (QWT72310.1): aldo/keto reductase. predicted role: biosynthetic, additional
- orf55 (QWT72311.1): glucose 1-dehydrogenase. predicted role: biosynthetic, additional
- orf56 (QWT72312.1): myo-inositol-1-phosphate synthase
- orf57 (QWT72313.1): histidinol-phosphatase
- orf58 (QWT72314.1): S-adenosylmethionine synthetase
- orf59 (QWT72315.1): hypothetical protein
- orf60 (QWT72316.1): hypothetical protein
- orf61 (QWT72317.1): DegT/DnrJ/EryC1/StrS family aminotransferase. predicted role: biosynthetic, additional; domains DegT_DnrJ_EryC1, Aminotran_1_2, Aminotran_5
- orf62 (QWT72318.1): NUDIX domain-containing protein
- orf63 (QWT72319.1): class I SAM-dependent methyltransferase. predicted role: biosynthetic, additional
- orf64 (QWT72320.1): hypothetical protein. predicted role: biosynthetic, additional; domain order PP-binding
- orf65 (QWT72321.1): HAD hydrolase family protein
- orf66 (QWT72322.1): UDP-glucose 4-epimerase. predicted role: biosynthetic, additional; domain order NAD_binding_4
- orf67 (QWT72323.1): hypothetical protein. predicted role: biosynthetic, additional; domains PhyH
- orf68 (QWT72324.1): hypothetical protein. predicted role: biosynthetic, additional; domains NTP_transf_5

References: PMID 34009717, doi:10.1002/anie.202104528